Differential expressed genes predicted to be involved in the flavonoid biosynthesis pathway
Transcriptomic profiling of two Pak Choi varieties with contrasting anthocyanin contents provides an insight into structural and regulatory genes in anthocyanin biosynthetic pathway. Lu Zhang, et al. BMC Genomics. 2017;18:288. PMC5387373, F6

Differential expressed genes predicted to be involved in the flavonoid biosynthesis pathway. Red block means the up-regulated genes and blue block means the down-regulated genes in purple-leafed variety (‘P’) compared with green-leafed variety (‘G’) of Pak Choi
